# Osteopetrosis
KEGG disease H00436
Category: Congenital malformation

The osteopetroses are a heterogeneous group of disorders characterized by increased bone density and the replacement of trabecular bone with compact bone due to reduced osteoclastic bone resorption. Some osteopetrotic conditions exhibit additional clinical features including renal tubular acidosis and secondary neurological impairment. In forms of osteopetrosis with normal osteoclast counts, most of the mutated genes encode proteins that regulate the intra- and extracellular pH of osteoclasts, such as TCIRG1 gene encoding for the a3 subunit of the V-ATPase and CLCN7 gene. In cases with decreased osteoclast counts, osteoclast differentiation is impaired by mutations in RANKL or RANK. These RANK-deficient patients could be rescued by hematopoietic stem cell transplantation.

## Genes
- (OPTA1) LRP5 (LDL receptor related protein 5)
- (OPTA2/B4) CLCN7 (chloride voltage-gated channel 7)
- (OPTA3/B6) PLEKHM1 (pleckstrin homology and RUN domain containing M1)
- (OPTA4) LRP6 (LDL receptor related protein 6)
- (OPTB1) TCIRG1 (T cell immune regulator 1, ATPase H+ transporting V0 subunit a3)
- (OPTB2) TNFSF11 (TNF superfamily member 11)
- (OPTB3) CA2 (carbonic anhydrase 2)
- (OPTB5) OSTM1 (osteoclastogenesis associated transmembrane protein 1)
- (OPTB7) TNFRSF11A (TNF receptor superfamily member 11a)
- (OPTB8) SNX10 (sorting nexin 10)
- (OPTB9) SLC4A2 (solute carrier family 4 member 2)

## Pathways
- Wnt signaling pathway (hsa04310)
- Osteoclast differentiation (hsa04380)
- Cytokine-cytokine receptor interaction (hsa04060)
- NF-kappa B signaling pathway (hsa04064)
- Prolactin signaling pathway (hsa04917)
- Parathyroid hormone synthesis, secretion and action (hsa04928)

## Networks
- WNT signaling (nt06505)
- TNF signaling (nt06516)
- Lysosome biogenesis (nt06550)
- Lysosome (nt06551)

## Drugs
- Interferon gamma-1b

## Subgroups
- Osteopetrosis, autosomal dominant (OPTA)
- Osteopetrosis, autosomal recessive (OPTB)

## Classification
- Human diseases in ICD-11 classification > 20 Developmental anomalies > Multiple developmental anomalies or syndromes > LD24  Syndromes with skeletal anomalies as a major feature
- Pathway-based classification of diseases > Signal transduction > nt06505  WNT signaling
- Pathway-based classification of diseases > Signal transduction > nt06516  TNF signaling
- Pathway-based classification of diseases > Cellular process > nt06550  Lysosome biogenesis
- Pathway-based classification of diseases > Cellular process > nt06551  Lysosome

## Comment
- OBTB1, OPTB4, OBTP5, and OBTP8 are infantile malignant osteopetrosis.
- OPTB3 is osteopetrosis associated with renal tubular acidosis.

## Cross-references
- ICD-11: LD24.10
- MeSH: D010022
- OMIM: 607634 166600 618107 621449 259700 259710 259730 611490 259720 611497 612301 615085 620366

## References
- Michou L and Brown JP. Genetics of bone diseases: Paget's disease, fibrous dysplasia, osteopetrosis, and osteogenesis imperfecta. Joint Bone Spine 78:252-8 (2011) doi:10.1016/j.jbspin.2010.07.010
- Balemans W et al. A clinical and molecular overview of the human osteopetroses. Calcif Tissue Int 77:263-74 (2005) doi:10.1007/s00223-005-0027-6
- Del Fattore A et al. Genetics, pathogenesis and complications of osteopetrosis. Bone 42:19-29 (2008) doi:10.1016/j.bone.2007.08.029
- Van Wesenbeeck L et al. Six novel missense mutations in the LDL receptor-related protein 5 (LRP5) gene in different conditions with an increased bone density. Am J Hum Genet 72:763-71 (2003) PMID:12579474 [OPTA1]
- Cleiren E et al. Albers-Schonberg disease (autosomal dominant osteopetrosis, type II) results from mutations in the ClCN7 chloride channel gene. Hum Mol Genet 10:2861-7 (2001) PMID:11741829 [OPTA2]
- Del Fattore A et al. A new heterozygous mutation (R714C) of the osteopetrosis gene, pleckstrin homolog domain containing family M (with run domain) member 1 (PLEKHM1), impairs vesicular acidification and increases TRACP secretion in osteoclasts. J Bone Miner Res 23:380-91 (2008) PMID:17997709 [OPTA3]
- Whyte MP et al. New explanation for autosomal dominant high bone mass: Mutation of low-density lipoprotein receptor-related protein 6. Bone 127:228-243 (2019) PMID:31085352 [OPTA4]
- Frattini A et al. Defects in TCIRG1 subunit of the vacuolar proton pump are responsible for a subset of human autosomal recessive osteopetrosis. Nat Genet 25:343-6 (2000) PMID:10888887 [OPTB1]
- Sobacchi C et al. Osteoclast-poor human osteopetrosis due to mutations in the gene encoding RANKL. Nat Genet 39:960-2 (2007) PMID:17632511 [OPTB2]
- Venta PJ et al. Carbonic anhydrase II deficiency syndrome in a Belgian family is caused by a point mutation at an invariant histidine residue (107 His----Tyr): complete structure of the normal human CA II gene. Am J Hum Genet 49:1082-90 (1991) PMID:1928091 [OPTB3]
- Kornak U et al. Loss of the ClC-7 chloride channel leads to osteopetrosis in mice and man. Cell 104:205-15 (2001) PMID:11207362 [OPTB4]
- Chalhoub N et al. Grey-lethal mutation induces severe malignant autosomal recessive osteopetrosis in mouse and human. Nat Med 9:399-406 (2003) PMID:12627228 [OPTB5]
- Van Wesenbeeck L et al. Involvement of PLEKHM1 in osteoclastic vesicular transport and osteopetrosis in incisors absent rats and humans. J Clin Invest 117:919-30 (2007) PMID:17404618 [OPTB6]
- Guerrini MM et al. Human osteoclast-poor osteopetrosis with hypogammaglobulinemia due to TNFRSF11A (RANK) mutations. Am J Hum Genet 83:64-76 (2008) PMID:18606301 [OPTB7]
- Aker M et al. An SNX10 mutation causes malignant osteopetrosis of infancy. J Med Genet 49:221-6 (2012) PMID:22499339 [OPTB8]
- Xue JY et al. SLC4A2 Deficiency Causes a New Type of Osteopetrosis. J Bone Miner Res 37:226-235 (2022) PMID:34668226 [OPTB9]
